Sodium Dodecyl Sulfate
Gallus gallus, Comparative Toxicogenomics Database, MeSH D012967

Sodium Dodecyl Sulfate affects the folding of protein modified form:
- PRNP (PMID 20936829)
